Target: SCGB3A2
Organism: Homo sapiens
Identifier: Q96PL1
Protein name: Secretoglobin family 3A member 2

Regulation collected from pathway and interaction resources:
1. Signalling regulators without a cited paper, each activates SCGB3A2: IL10 [Wang]
2. CEBPA (CCAAT/enhancer-binding protein alpha) induces transcription of SCGB3A2 [ExTRI, GEREDB, NTNU.Curated; PMID 18632661]
3. STAT3 (Signal transducer and activator of transcription 3) induces transcription of SCGB3A2 [ExTRI, NTNU.Curated; PMID 15485815]

Intercellular roles and location: ecm, intracellular, ligand, ligand regulator, secreted